Utilization of xylan/ xylose

Organism: Bacillus subtilis 168
Source: SubtiWiki functional category

Parent categories: Metabolism > Carbon metabolism > Utilization of specific carbon sources

Genes and their functions:
- araE (BSU_33960): uptake of arabinose, galactose and xylose
   product: L-arabinose permease
   reaction: transports arabinose, and also xylose and galactose [PMID 9620981]
   localization: cell membrane (according to Swiss-Prot)
- xylA (BSU_17600): utilization of xylan and xylose
   product: xylose isomerase
   EC: 5.3.1.5
   reaction: D-xylose => D-xylulose
   localization: cytoplasm (according to Swiss-Prot)
- xylB (BSU_17610): utilization of xylan and xylose
   product: xylulokinase
   EC: 2.7.1.17
   reaction: ATP + D-xylulose => ADP + D-xylulose 5-phosphate + H+ (according to UniProt)
- xylR (BSU_17590): regulation of xylan and xylose utilization
   product: transcriptional repressor
   reaction: transcription repression of the xylA-xylB and the xynP-xynB operons
   effectors: inducer: xylose
- xynA (BSU_18840): xylan degradation
   product: endo-1,4-beta-xylanase
   EC: 3.2.1.8
   reaction: Endohydrolysis of (1->4)-beta-D-xylosidic linkages in xylans resulting in the release of xylobiose and xylotriose [PMID 34600889]
   localization: extracellular (signal peptide) [PMID 18957862]
- xynB (BSU_17580): xylan degradation
   product: xylan beta-1,4-xylosidase
   EC: 3.2.1.37
   reaction: Hydrolysis of (1->4)-beta-D-xylans, to remove successive D-xylose residues from the non-reducing termini (according to UniProt)
   localization: cell membrane (according to Swiss-Prot)
- xynP (BSU_17570): xylan utilization
   product: beta-xyloside permease
   localization: cell membrane (according to UniProt)
